Metabolic fluxes and functional links associated with the mitochondrial  FAS type II pathway in yeast
Mitochondrial Fatty Acid Synthesis Type II: More than Just Fatty  Acids. J. Kalervo Hiltunen, et al. J Biol Chem. 2009 Apr 3;284(14):9011-9015. PMC2666548, F2

Metabolic fluxes and functional links associated with the mitochondrial FAS type II pathway in yeast. Solid arrows represent metabolic fluxes, and dashed arrows indicate functional links. The large arrow indicates that an unidentified product of fatty acid or lipoic acid synthesis or a derivative thereof affects the efficiency of RNase P processing of the RPM1-tRNAPro precursor RNA. Alternative sources of acetyl-CoA other than that generated by PDH (pyruvate bypass, amino acid breakdown, or transfer of extramitochondrially produced acetyl units) have been omitted for clarity. FAs, fatty acids; α-KDH, α-ketoglutarate dehydrogenase.
